Pathway figure: Working model of CUL4B-mediated FOXO3A degradation and cell apoptosis in lung cancer
Paper: CUL4 E3 ligase regulates the proliferation and apoptosis of lung squamous cell carcinoma and small cell lung carcinoma. Ting Li, et al. Cancer Biol Med. 2020 May 15;17(2):357-370. PMC7309472, F8

Caption: A working model of CUL4B-mediated FOXO3A degradation and cell apoptosis in lung cancer. The FOXO3a located in the nucleus promotes transcription of apoptosis-related genes such as Bim. CUL4B downregulates FOXO3 by promoting ERK phospho-activation (pERK) and subsequent phosphorylation of FOXO3A (p-FOXO3A), which is subject to degradation through the ubiquitin-proteasome pathway. However, the mechanism of CUL4B-mediated ERK activation still needs to be identified. It also remains possible that, as a key component of the E3 ubiquitin ligase machinery, the CUL4B complex may directly control FOXO3A stability.
